Noncanonical and canonical ER signaling axis
KRAS‐Mutated, Estrogen Receptor‐Positive Low‐Grade Serous Ovarian Cancer: Unraveling an Exceptional Response Mystery. Shumei Kato, et al. Oncologist. 2021 Apr;26(4):e530-e536. PMC8018312, F2

Noncanonical and canonical ER signaling axis. We hypothesized that the partial agonist activity of tamoxifen versus the estrogen depletion effect of letrozole might explain the observed and widely different clinical responses [, , , ]. We also hypothesized that noncanonical ER signaling might be involved, in which MER can drive noncanonical ER signaling [, , ]. We constructed a map of the signaling pathway that comprises the described interactions, and we considered each of the treatment scenarios and responses. We found that our hypothesized mechanisms could potentially explain the diverging responses to tamoxifen and letrozole when combined with trametinib in a patient with hyperactivated RAS pathway signaling. (Scenario 1): MER‐driven noncanonical ER signaling and RAS signaling (replicating baseline condition of current case report). MER/E2 activates AKT and ER, which leads to cell growth. Activation of EGFR subsequently activates RAS/MAPK pathway, which also leads to growth signaling (similar to KRAS mutation). (Scenario 2): TMX functions as a partial agonist for MER‐driven noncanonical ER signaling. Thus, no inhibitory effect is seen on ER signaling. (Scenario 3): Combination treatment with tamoxifen and trametinib is not sufficient to halt the cell growth despite the successful inhibition of RAS/MEK pathway with trametinib because ER signaling is not adequately reduced with tamoxifen. (Scenario 4): Combination of estrogen depletion (mimicking treatment with letrozole) and trametinib successfully inhibits both ER and RAS signaling, thus leading to the inhibition of cell growth. (Scenario 5): Combination of estrogen depletion (mimicking treatment with letrozole) and erlotinib (EGFR inhibitor to reduce RAS activation) successfully reduces both ER and RAS signaling, thus leading to the inhibition of cell growth. Abbreviations: E2, estradiol; EGF, epidermal growth factor; EGFR, epidermal growth factor receptor; ER, estrogen receptor; MAPK, mitogen‐activated protein kinase; MEKi, MEK inhibitor; MER, membrane estrogen receptor; pAKT, phospho‐AKT; pER, phospho‐ER; TMX, tamoxifen.
